Pyridoxal 5'-phosphate biosynthesis in Haloarcula marismortui (strain ATCC 43049 / DSM 3752 / JCM 8966 / VKM B-1809) (Halobacterium marismortui)

Class: Cofactor biosynthesis

Member: Pyridoxal 5'-phosphate synthase subunit PdxS, gene pdxS (rrnAC1732), UniProt Q5V1G7, EC 4.3.3.6
  aldehydo-D-ribose 5-phosphate + D-glyceraldehyde 3-phosphate + L-glutamine = pyridoxal 5'-phosphate + L-glutamate + phosphate + 3 H2O + H(+) [RHEA:31507]
  Evidence for the pathway: by sequence model
Member: Pyridoxal 5'-phosphate synthase subunit PdxT, gene pdxT (rrnAC2369), UniProt Q5UZW7, EC 4.3.3.6, 3.5.1.2
  aldehydo-D-ribose 5-phosphate + D-glyceraldehyde 3-phosphate + L-glutamine = pyridoxal 5'-phosphate + L-glutamate + phosphate + 3 H2O + H(+) [RHEA:31507]
  L-glutamine + H2O = L-glutamate + NH4(+) [RHEA:15889]
  Function: Catalyzes the hydrolysis of glutamine to glutamate and ammonia as part of the biosynthesis of pyridoxal 5'-phosphate. The resulting ammonia molecule is channeled to the active site of PdxS.
  Evidence for the pathway: by sequence model
